A drug group

[Class]
Cardiovascular agent
DG01703  Cardiotonic
DG01699  Catecholamine cardiotonic
DG01456  Adrenergic receptor agonist
DG01455  beta-Adrenergic receptor agonist
DG01452  beta2-Adrenergic receptor agonist
DG01951  Catecholamine adrenergic receptor agonist
Neuropsychiatric agent
DG01472  Dopamine agonist
DG01467  Dopamine D1-receptor agonist
DG01468  Dopamine D2-receptor agonist
DG01469  Dopamine D3-receptor agonist
DG01470  Dopamine D4-receptor agonist
DG01471  Dopamine D5-receptor agonist

Name of this drug group: Dopexamine
KEGG drug group DG00222

[Members]
D03891  Dopexamine (USAN/INN)
D03892  Dopexamine hydrochloride (USAN)

[Comment]
ATC code: C01CA14
